MNXR184451: dibenzothiophene sulfone monooxygenase

Reaction: 2 FMNH2 + dibenzothiophene 5,5-dioxide + 3 H(+) + O2 = 2 FMN + 2'-hydroxybiphenyl-2-sulfinate + H2O
Mass and charge balanced.
Compounds:
- FMNH2 (MNXM1107623; chebi:57618), C17H21N4O9P, charge -2, SMILES CC1=C(C)C=C2C(=C1)NC1=C(NC(=O)NC1=O)N2C[C@H](O)[C@H](O)[C@H](O)COP(=O)([O-])[O-]
- dibenzothiophene 5,5-dioxide (MNXM11362; chebi:90356), C12H8O2S, charge 0, SMILES O=S1(=O)C2=CC=CC=C2C2=CC=CC=C21
- H(+) (MNXM1; mnx:PROTON), H, charge 1, SMILES [H+]
- O2 (MNXM735438; chebi:15379), O2, charge 0, SMILES O=O
- FMN (MNXM1364147; chebi:17621), C17H21N4O9P, charge 0, SMILES CC1=C(C)C=C2C(=C1)N=C1C(=O)NC(=O)N=C1N2C[C@H](O)[C@H](O)[C@H](O)COP(=O)(O)O
- 2'-hydroxybiphenyl-2-sulfinate (MNXM3798; chebi:18218), C12H9O3S, charge -1, SMILES O=S([O-])C1=CC=CC=C1C1=CC=CC=C1O
- H2O (WATER; mnx:WATER), H2O, charge 0, SMILES [H]O[H]
EC numbers: 1.14.14.22 (dibenzothiophene sulfone monooxygenase)

The same reaction in each source database:
- ModelSEED rxn42153: O2 + 2 FMNH2 + DBTO2 = H2O + 2 FMN + H+ + 2'-Hydroxybiphenyl-2-sulfinate
